Receptor: LCTL
Organism: Homo sapiens
Protein name: Lactase-like protein

Ligands in cell-cell communication lists:
1. LILRA6 (Leukocyte immunoglobulin-like receptor subfamily A member 6): listed by Cellinker (via LIANA), NicheNet v2
2. NRCAM (Neuronal cell adhesion molecule): listed by Cellinker (via LIANA)